MNXR117735: acetyl-CoA C-acyltransferase

Reaction: acetyl-CoA (MNXM1104266) + (3aS,4S,5R,7aS)-5-hydroxy-7a-methyl-1-oxo-octahydro-1H-indene-4-carboxyl-CoA (MNXM819090) = CoA (MNXM727276) + 3-[(3aS,4S,5R,7aS)-5-hydroxy-7a-methyl-1-oxo-octahydro-1H-inden-4-yl]-3-oxopropanoyl-CoA (MNXM9982)
Mass and charge balanced.
Compounds:
- acetyl-CoA (MNXM1104266; chebi:57288), C23H34N7O17P3S, charge -4, SMILES CC(=O)SCCNC(=O)CCNC(=O)[C@H](O)C(C)(C)COP(=O)([O-])OP(=O)([O-])OC[C@H]1O[C@@H](N2C=NC3=C2N=CN=C3N)[C@H](O)[C@@H]1OP(=O)([O-])[O-]
- (3aS,4S,5R,7aS)-5-hydroxy-7a-methyl-1-oxo-octahydro-1H-indene-4-carboxyl-CoA (MNXM819090; chebi:167058), C32H46N7O19P3S, charge -4, SMILES CC(C)(COP(=O)([O-])OP(=O)([O-])OC[C@H]1O[C@@H](N2C=NC3=C2N=CN=C3N)[C@H](O)[C@@H]1OP(=O)([O-])[O-])[C@@H](O)C(=O)NCCC(=O)NCCSC(=O)[C@@H]1[C@H](O)CC[C@]2(C)C(=O)CC[C@@H]12
- CoA (MNXM727276; chebi:57287), C21H32N7O16P3S, charge -4, SMILES CC(C)(COP(=O)([O-])OP(=O)([O-])OC[C@H]1O[C@@H](N2C=NC3=C2N=CN=C3N)[C@H](O)[C@@H]1OP(=O)([O-])[O-])[C@@H](O)C(=O)NCCC(=O)NCCS
- 3-[(3aS,4S,5R,7aS)-5-hydroxy-7a-methyl-1-oxo-octahydro-1H-inden-4-yl]-3-oxopropanoyl-CoA (MNXM9982; metacycM:CPD-13758), C34H48N7O20P3S, charge -4, SMILES CC(C)(COP(=O)([O-])OP(=O)([O-])OC[C@H]1O[C@@H](N2C=NC3=C2N=CN=C3N)[C@H](O)[C@@H]1OP(=O)([O-])[O-])[C@@H](O)C(=O)NCCC(=O)NCCSC(=O)CC(=O)[C@@H]1[C@H](O)CC[C@]2(C)C(=O)CC[C@@H]12
EC numbers: 2.3.1.16 (acetyl-CoA C-acyltransferase)

The same reaction in each source database:
- MetaCyc RXN-12751: (3aS,4S,5R,7aS)-5-hydroxy-7a-methyl-1-oxo-octahydro-1H-indene-4-carboxyl-CoA + acetyl-CoA <= 3-[(3aS,4S,5R,7aS)-5-hydroxy-7a-methyl-1-oxo-octahydro-1H-inden-4-yl]-3-oxopropanoyl-CoA + coenzyme A
- ModelSEED rxn48156: Acetyl-CoA + 3-[(3aS,4S,5R,7aS)-5-hydroxy-7a-methyl-1-oxo-octahydro-1H-indene-4-carboxyl-CoA = CoA + 3-[(3aS,4S,5R,7aS)-5-hydroxy-7a-methyl-1-oxo-octahydro-1H-inden-4-yl]-3-oxopropanoyl-CoA
